Glycerol degradation via glycerol kinase pathway in Carboxydothermus hydrogenoformans (strain ATCC BAA-161 / DSM 6008 / Z-2901)

Class: Polyol metabolism

Sub-pathway: sn-glycerol 3-phosphate from glycerol
Step 1 of 1: Glycerol kinase, gene glpK (CHY_1839), UniProt Q3AB25, EC 2.7.1.30
  glycerol + ATP = sn-glycerol 3-phosphate + ADP + H(+) [RHEA:21644]
  Regulation: Activated by phosphorylation and inhibited by fructose 1,6-bisphosphate (FBP).
  Evidence for the pathway: by sequence model
